Pathway: lipoprotein biosynthesis (diacylglyceryl transfer)
Organism: Latilactobacillus sakei subsp. sakei (strain 23K) (Lactobacillus sakei subsp. sakei)

Class: Protein modification

Member: Phosphatidylglycerol--prolipoprotein diacylglyceryl transferase, gene lgt (LCA_0517), UniProt Q38YB0, EC 2.5.1.145
  L-cysteinyl-[prolipoprotein] + a 1,2-diacyl-sn-glycero-3-phospho-(1'-sn-glycerol) = an S-1,2-diacyl-sn-glyceryl-L-cysteinyl-[prolipoprotein] + sn-glycerol 1-phosphate + H(+) [RHEA:56712]
  Location: Cell membrane; Multi-pass membrane protein
  Evidence for the pathway: by sequence model
